Organism: Homo sapiens
Source: OmniPath curated transcription factor targets

Targets, with the resources that list them (6):
- ASNS (asparagine synthetase (glutamine-hydrolyzing)): CollecTRI, SIGNOR, TRRUST; PMID 22470139
- BAK1 (BCL2 antagonist/killer 1): CollecTRI, SIGNOR, TRRUST; PMID 22470139
- BAX (BCL2 associated X, apoptosis regulator): CollecTRI, SIGNOR, TRRUST; PMID 22470139
- IGFBP1 (insulin like growth factor binding protein 1): CollecTRI, TRRUST; PMID 20164440
- LTBR (lymphotoxin beta receptor): CollecTRI, SIGNOR, TRRUST; PMID 22470139
- SMAD3 (SMAD family member 3): CollecTRI, SIGNOR, TRRUST; PMID 22470139

Transcription factor: WWTR1 (WW domain containing transcription regulator 1)
